Hrh3
Organism: Mus musculus
Protein name: Histamine H3 receptor

Ligands in cell-cell communication lists:
Hdc (Histidine decarboxylase): listed by LIANA mouse consensus, NicheNet v1, OmniPath ligrecextra; stimulation; PMID 32196115, 1768863
Agt (Angiotensinogen): listed by NicheNet v1; predicted
Anxa1 (Annexin A1): listed by NicheNet v1; predicted
Apln (Apelin): listed by NicheNet v1; predicted
App (Amyloid-beta precursor protein): listed by NicheNet v1; predicted
C3 (Complement C3): listed by NicheNet v1; predicted
Ccl19 (C-C motif chemokine 19): listed by NicheNet v1; predicted
Ccl20 (C-C motif chemokine 20): listed by NicheNet v1; predicted
Ccl21a (C-C motif chemokine 21a): listed by NicheNet v1; predicted
Ccl25 (C-C motif chemokine 25): listed by NicheNet v1; predicted
Ccl28 (C-C motif chemokine 28): listed by NicheNet v1; predicted
Ccl5 (C-C motif chemokine 5): listed by NicheNet v1; predicted
Cort (Cortistatin): listed by NicheNet v1; predicted
Cxcl1 (Growth-regulated alpha protein): listed by NicheNet v1; predicted
Cxcl10 (C-X-C motif chemokine 10): listed by NicheNet v1; predicted
Cxcl11 (C-X-C motif chemokine 11): listed by NicheNet v1; predicted
Cxcl12 (Stromal cell-derived factor 1): listed by NicheNet v1; predicted
Cxcl13 (C-X-C motif chemokine 13): listed by NicheNet v1; predicted
Cxcl16 (C-X-C motif chemokine 16): listed by NicheNet v1; predicted
Cxcl2 (C-X-C motif chemokine 2): listed by NicheNet v1; predicted
Cxcl5 (C-X-C motif chemokine 5): listed by NicheNet v1; predicted
Cxcl9 (C-X-C motif chemokine 9): listed by NicheNet v1; predicted
Gal (Galanin peptides): listed by NicheNet v1; predicted
Gm13306: listed by NicheNet v1; predicted
Hc: listed by NicheNet v1; predicted
Hebp1 (Heme-binding protein 1): listed by NicheNet v1; predicted
Heca: listed by Cain 2020
Hist (made or released through Hdc): listed by CellChatDB v2; Histamine signalling; non-protein signaling; PMID 35378699, 10444208
Histamine: listed by MEBOCOST; metabolite receptor; PMID 8960873
Insl5 (Insulin-like peptide INSL5): listed by NicheNet v1; predicted
Kng1 (Kininogen-1): listed by NicheNet v1; predicted
Nms (Neuromedin-S): listed by NicheNet v1; predicted
Nmu (Neuromedin-U): listed by NicheNet v1; predicted
Npb (Neuropeptide B): listed by NicheNet v1; predicted
Npw: listed by NicheNet v1; predicted
Npy (Pro-neuropeptide Y): listed by NicheNet v1; predicted
Pdyn (Proenkephalin-B): listed by NicheNet v1; predicted
Penk (Proenkephalin-A): listed by NicheNet v1; predicted
Pf4 (Platelet factor 4): listed by NicheNet v1; predicted
Pmch (Pro-MCH): listed by NicheNet v1; predicted
Pnoc (Prepronociceptin): listed by NicheNet v1; predicted
Pomc (Pro-opiomelanocortin): listed by NicheNet v1; predicted
Ppbp: listed by NicheNet v1; predicted
Ppy (Pancreatic polypeptide prohormone): listed by NicheNet v1; predicted
Pyy (Peptide YY): listed by NicheNet v1; predicted
Rln3 (Relaxin-3): listed by NicheNet v1; predicted
Saa1 (Serum amyloid A-1 protein): listed by NicheNet v1; predicted
Sst (Somatostatin): listed by NicheNet v1; predicted